Alkane Biosynthesis

ModelSEED biochemistry holds 18 reactions in this class.

Broader classes: Carbohydrate Biosynthesis

Pathways whose reactions all fall in this class (4):
- alkane biosynthesis I (3 reactions)
- alkane biosynthesis II (10 reactions)
- heptadecane biosynthesis (5 reactions)
- long-chain fatty acid activation (7 reactions)